Kynurenine--oxoglutarate transaminase 3 (gene CCBL2, UniProt Q6YP21, HMDBP08968, locus 1p22.2); also called Cysteine-S-conjugate beta-lyase 2, KATIII, Kynurenine aminotransferase III, Kynurenine--glyoxylate transaminase, Kynurenine--oxoglutarate transaminase III

Organism: Homo sapiens
Type: enzyme
EC: 2.6.1.7, 4.4.1.13, 2.6.1.63
General function: Involved in transferase activity, transferring nitrogenous groups
Specific function: Catalyzes the irreversible transamination of the L-tryptophan metabolite L-kynurenine to form kynurenic acid (KA). May catalyze the beta-elimination of S-conjugates and Se-conjugates of L-(seleno)cysteine, resulting in the cleavage of the C-S or C-Se bond (By similarity). Has transaminase activity towards L-kynurenine, tryptophan, phenylalanine, serine, cysteine, methionine, histidine, glutamine and asparagine with glyoxylate as an amino group acceptor (in vitro). Has lower activity with 2-oxoglutarate as amino group acceptor (in vitro) (By similarity).
Domains: Aminotran_1_2 (PF00155)

Reactions:
reaction R01956 (experimental data)
RS-CH(2)-CH(NH(3)(+))COO(-) + Water = RSH+Ammonia + Pyruvic acid (experimental data)
reaction R04171 (experimental data)
reaction R09373 (experimental data)

Pathways:
Chemical carcinogenesis - DNA adducts (map05204); Selenocompound metabolism (map00450); Tryptophan metabolism (map00380)

Associated metabolites:
Pyridoxal 5'-phosphate; Kynurenic acid; L-Kynurenine; L-Glutamic acid (PMID 17139284, 17016423); Oxoglutaric acid; 4-(2-Aminophenyl)-2,4-dioxobutanoic acid; Water; Ammonia; Pyruvic acid; Glyoxylic acid; Glycine; L-3-Hydroxykynurenine; 4-(2-Amino-3-hydroxyphenyl)-2,4-dioxobutanoic acid; Se-Methylselenocysteine; 2-Oxo-4-methylthiobutanoic acid; Methylselenopyruvate; L-Methionine

Gene Ontology:
Biological process: biosynthetic process; 2-oxoglutarate metabolic process; tryptophan catabolic process
Cellular component: mitochondrion
Function: pyridoxal phosphate binding; cofactor binding; transferase activity, transferring nitrogenous groups; transferase activity; binding; catalytic activity
Molecular function: kynurenine-glyoxylate transaminase activity; cysteine-S-conjugate beta-lyase activity; pyridoxal phosphate binding; kynurenine-oxoglutarate transaminase activity
Process: metabolic process; biosynthetic process

References:
PMID 15489334, PMID 16710414, PMID 19608861, PMID 17974005, PMID 16376499